Curated chemical-gene interactions, Comparative Toxicogenomics Database
Organism: Mus musculus

Interactions in context:
- CYP2E1 protein results in increased susceptibility to the compound (PMID 22051853)

Compound: (S)-2-methylbutyronitrile (MeSH C547130)
